Regulon: GalR regulon
Organism: Bifidobacterium longum NCC2705
Source: RegPrecise 3
Regulator type: Transcription factor
Size: 4 genes in 2 operons
Method: comparative genomics reconstruction; positions are relative to the first gene's start codon
Biological process: Galactose utilization
Regulator family: DeoR
Regulator locus tag: BL1212
Regulog: GalR - Bifidobacteriaceae

Regulated operons:
- galE1. Site: TTGTGCG-(3)-ATGTTCG at -124 (score 7.7). Genes: galE1 (BL1671): UDP-glucose 4-epimerase (EC 5.1.3.2).
- galR-galT1-galK. Sites: ATGTGCG-(3)-TTGCGCG at -40 (score 6.9); GTGTGCG-(3)-ATGTTCG at 63 (score 7.7). Genes: galR (BL1212): Transcriptional regulator of galactose metabolism, DeoR family; galT1 (BL1211): Galactose-1-phosphate uridylyltransferase (EC 2.7.7.10); galK (BL1210): Galactokinase (EC 2.7.1.6).
